MNXR110941: UDP-N-acetyl-D-glucosamine:6-(alpha-D-mannosyl)-beta-D-mannosyl-glycoprotein 2-beta-N-acetyl-D-glucosaminyltransferase

Reaction: UDP + 6-(2-[N-Acetyl-beta-D-glucosaminyl]-alpha-D-mannosyl)-beta-D-mannosyl-R = UDP-N-acetyl-alpha-D-glucosamine + 6-(alpha-D-Mannosyl)-beta-D-mannosyl-R
Not balanced or not checked.
Compounds:
- UDP (MNXM1102128; chebi:58223), C9H11N2O12P2, charge -3, SMILES O=C1C=CN([C@@H]2O[C@H](COP(=O)([O-])OP(=O)([O-])[O-])[C@@H](O)[C@H]2O)C(=O)N1
- 6-(2-[N-Acetyl-beta-D-glucosaminyl]-alpha-D-mannosyl)-beta-D-mannosyl-R (MNXM163218; keggC:C04944), C20H34NO16*, charge 0, SMILES [*]O[C@@H]1O[C@H](CO[C@H]2O[C@H](CO)[C@@H](O)[C@H](O)[C@@H]2O[C@@H]2O[C@H](CO)[C@@H](O)[C@H](O)[C@H]2NC(C)=O)[C@@H](O)[C@H](O)[C@@H]1O
- UDP-N-acetyl-alpha-D-glucosamine (MNXM1104529; chebi:57705), C17H25N3O17P2, charge -2, SMILES CC(=O)N[C@H]1[C@@H](OP(=O)([O-])OP(=O)([O-])OC[C@H]2O[C@@H](N3C=CC(=O)NC3=O)[C@H](O)[C@@H]2O)O[C@H](CO)[C@@H](O)[C@@H]1O
- 6-(alpha-D-Mannosyl)-beta-D-mannosyl-R (MNXM737344; keggC:C15543), C12H21O11*, charge 0, SMILES [*]O[C@@H]1O[C@H](CO[C@H]2O[C@H](CO)[C@@H](O)[C@H](O)[C@@H]2O)[C@@H](O)[C@H](O)[C@@H]1O
EC numbers: 2.4.1.143 (alpha-1,6-mannosyl-glycoprotein 2-beta-N-acetylglucosaminyltransferase)

The same reaction in each source database:
- KEGG R07258 (UDP-N-acetyl-D-glucosamine:6-(alpha-D-mannosyl)-beta-D-mannosyl-glycoprotein 2-beta-N-acetyl-D-glucosaminyltransferase): UDP-N-acetyl-alpha-D-glucosamine + 6-(alpha-D-Mannosyl)-beta-D-mannosyl-R <=> UDP + 6-(2-[N-Acetyl-beta-D-glucosaminyl]-alpha-D-mannosyl)-beta-D-mannosyl-R
- ModelSEED rxn07222 (UDP-N-acetyl-D-glucosamine:6-(alpha-D-mannosyl)-beta-D-mannosyl-glycoprotein 2-beta-N-acetyl-D-glucosaminyltransferase; R07258; UDP-N-acetyl-D-glucosamine:6-(alpha-D-mannosyl)-beta-D-mannosyl-; glycoprotein 2-beta-N-acetyl-D-glucosaminyltransferase): UDP-N-acetylglucosamine + 6-(alpha-D-Mannosyl)-beta-D-mannosyl-R = UDP + 6-(2-[N-Acetyl-beta-D-glucosaminyl]-alpha-D-mannosyl)-beta-D- mannosyl-R
